LIPG (Endothelial lipase, Q9Y5X9), Homo sapiens
===============================================

Lipid metabolism enzyme curated in SwissLipids (SLP:000000567). Curated reactions: 3.

1. 1,2,3-tri-(9Z-octadecenoyl)-glycerol + H2O => (9Z)-octadecenoate + di-(9Z)-octadecenoylglycerol + H+ (RHEA:38576)
2. H2O + 1,2,3-tributanoylglycerol => H+ + dibutanoylglycerol + butyrate (RHEA:40476)
3. H2O + 1,2-dihexadecanoyl-sn-glycero-3-phosphocholine => Lysophosphatidylcholine (16:0) + H+ + hexadecanoate (RHEA:41385)